Possible Homo sapiens genes, matched automatically to the figure's text: MLST8, AKT2, RICTOR, MAPKAP1, FOXO3, AKT3, MTOR, AKT1

Caption: A putative modal for the mechanisms of how suppression of autophagy by IBP promotes breast cancer cell growth and metastasis. IBP could promote breast cancer growth and metastasis by suppressing autophagy through activating the mTORC2/Akt/FOXO3a signaling pathway (measured as the phosphorylation of their substrates: mTOR at Ser2481, Akt at Ser473 and FOXO3a at Thr32)
Paper: IBP-mediated suppression of autophagy promotes growth and metastasis of breast cancer cells via activating mTORC2/Akt/FOXO3a signaling pathway. S Chen, et al. Cell Death Dis. 2013 Oct;4(10):e842. PMC3824689, Figure 8
Pathway figure: A putative modal for the mechanisms of how suppression of autophagy by IBP promotes breast cancer cell growth and metastasis
